Pathway: L-methionine biosynthesis via de novo pathway
Organism: Geobacillus stearothermophilus (Bacillus stearothermophilus)

Class: Amino-acid biosynthesis

Sub-pathway: L-homoserine from L-aspartate
Step 1 of 3: Aspartokinase, gene lysC, UniProt P53553, EC 2.7.2.4
  L-aspartate + ATP = 4-phospho-L-aspartate + ADP [RHEA:23776]
  Regulation: Lysine-sensitive.
  Function: Catalyzes the phosphorylation of the beta-carboxyl group of aspartic acid with ATP to yield 4-phospho-L-aspartate, which is involved in the branched biosynthetic pathway leading to the biosynthesis of amino acids threonine, isoleucine and methionine.
